Relations of Homo sapiens SLC12A7 in Comparative Toxicogenomics Database, through Pathway Commons
Pathway Commons computed the links between genes from records about chemicals. Many just mean that two genes share a chemical or a treatment in the cited papers.

SLC12A7 has its expression controlled by NOG [PMID 27188386].
SLC12A7 is affected by 1-Hydroxypyrene [PMID 21854004]; 2,3,7,8-tetrachlorodibenzodioxine [PMID 16960034, 19684285, 20106945, 21496263, 21570461, 21632981 and 1 more]; 2-palmitoylglycerol [PMID 37199045]; Arsenic [PMID 25304211]; FR900359 [PMID 37730182]; Licochalcone B [PMID 33647349]; N(alpha)-methyl-L-tryptophan [PMID 31054353]; N-methyl-4-phenylpyridinium [PMID 24810058]; Vanadium [PMID 19000753]; benzo[a]pyrene [PMID 27901495]; bisphenol A [PMID 31601247]; cisplatin [PMID 27392435]; cyclosporin A [PMID 20106945, 27989131]; diazinon [PMID 22964155]; dorsomorphin [PMID 27188386]; leflunomide [PMID 28988120]; menadione [PMID 20044591]; methotrexate [PMID 24449571]; nickel sulfate [PMID 22714537]; ribonucleotide; rotenone [PMID 29955902]; silicon dioxide [PMID 25351596]; sulforaphane [PMID 31838189]; sunitinib [PMID 31533062]; valproic acid [PMID 23179753, 25979313, 26272509, 27188386, 29501571].